Pathway: ergosterol biosynthesis
Organism: Pyricularia oryzae (strain 70-15 / ATCC MYA-4617 / FGSC 8958) (Rice blast fungus) (Magnaporthe oryzae)

Class: Steroid metabolism

Sub-pathway: ergosterol from zymosterol
Step 1 of 5: Sterol 24-C-methyltransferase, gene ERG6, UniProt P0CT10, EC 2.1.1.41
  zymosterol + S-adenosyl-L-methionine = fecosterol + S-adenosyl-L-homocysteine + H(+) [RHEA:21128]
Step 2 of 5: C-8 sterol isomerase, gene ERG2, UniProt P33281, EC 5.-.-.-
  Location: Endoplasmic reticulum membrane; Single-pass membrane protein
  Function: Catalyzes the reaction which results in unsaturation at C-7 in the B ring of sterols.
